SEED subsystem: Gamma-aminobutyrate (GABA) shunt

A scenario is the conversion of a defined substrate into a defined product. Each reaction list is pooled over the scenarios named above it and their alternative paths, so a single conversion may use only some of its reactions.

Scenarios: Aminobutanal to Succinate semialdehyde; Succinate semialdehyde to CrotonoylCoA (path 1); Succinate semialdehyde to Succinate (2 paths)
  H2O + Pyridoxal phosphate => Phosphate + Pyridoxal (EC 3.1.3.74)
  NAD + 4-Hydroxybutanoate <=> NADH + H+ + 4-Oxobutanoate (EC 1.1.1.61, 1.2.1.16)
  H2O + NAD + 4-Oxobutanoate => NADH + Succinate + 2 H+ (EC 1.2.1.16, 1.2.1.24)
  2 H2O + H+ + 2-(Acetamidomethylene)succinate => CO2 + NH3 + Acetate + 4-Oxobutanoate (EC 3.5.1.29)
  H2O + NADP + 4-Oxobutanoate => NADPH + Succinate + 2 H+ (EC 1.2.1.16, 1.2.1.79)
  O2 + Pyridoxol => H2O2 + Pyridoxal (EC 1.1.3.12, 1.4.3.5)
  H2O + NAD + 4-Aminobutanal => NADH + 2 H+ + GABA (EC 1.2.1.-, 1.2.1.19, 1.2.1.3)
  2-Oxoglutarate + GABA <=> L-Glutamate + 4-Oxobutanoate (EC 2.6.1.19)
  NAD + 2 L-Glutamate <=> NADH + 2-Oxoglutarate + L-Glutamine + H+ (EC 1.4.1.14)
  H2O + L-Glutamine => NH3 + L-Glutamate (EC 3.5.1.2, 3.5.1.38, 6.3.5.4)
  L-Glutamate + H+ => CO2 + GABA (EC 4.1.1.15)
  NADH + O2 + H+ + 4-Hydroxyphenylacetate => H2O + NAD + Homoprotocatechuate (EC 1.14.13.3, 1.14.14.9)
  Acetyl-CoA + 4-Hydroxybutanoate <=> Acetate + 4-Hydroxybutyryl-CoA (EC 2.8.3.-)
  4-Hydroxybutyryl-CoA <=> H2O + 3-Butenoyl-CoA (EC 4.2.1.120)
  3-Butenoyl-CoA <=> Crotonyl-CoA (EC 5.3.3.3)
  H2O + NAD + gamma-glutamyl-gamma-butyraldehyde => NADH + 2 H+ + gamma-Glutamyl-GABA (EC 1.2.1.-)
  H2O + NADP + gamma-glutamyl-gamma-butyraldehyde => NADPH + 2 H+ + gamma-Glutamyl-GABA (EC 1.2.1.-)
  2 L-Glutamate + 2 Oxidizedferredoxin <=> 2-Oxoglutarate + L-Glutamine + 2 H+ + 2 Reducedferredoxin (EC 1.4.7.1)

Scenario: Succinate semialdehyde to CrotonoylCoA (path 2)
  2-Oxoglutarate + GABA <=> L-Glutamate + 4-Oxobutanoate (EC 2.6.1.19)
  Acetyl-CoA + 4-Hydroxybutanoate <=> Acetate + 4-Hydroxybutyryl-CoA (EC 2.8.3.-)
  4-Hydroxybutyryl-CoA <=> H2O + 3-Butenoyl-CoA (EC 4.2.1.120)
  3-Butenoyl-CoA <=> Crotonyl-CoA (EC 5.3.3.3)